Opioid receptor agonists/antagonists
KEGG reference pathway map07224
Class: Pathway map

Compounds:
- Nociceptin (C16044)
- Deltorphin A (C18010)
- Deltorphin B (C18095)
- Deltorphin C (C18097)
- Naltrindole (C18128)

References:
- Brunton LL et al. Goodman & Gilman's The Pharmacological Basis of Therapeutics, eleventh edition McGraw-Hill (2005)
- Yamakawa K. et al. [Medicinal Chemistry (5th ed)] (In Japanase) Kodansha Scientific
